Organism: Homo sapiens
Source: DisGeNet, disease

Members (12):
AKT1, ALAD, BAP1, CST3, CSTB, CTSL, HES1, MLLT10, NF2, PGR, PTEN, SMO

Category: Angioblastic Meningioma